MNXR167701: reaction in the MetaNetX namespace

Reaction: reduced [NADPH--hemoprotein reductase] + 20-hydroxy-(5Z,8Z,11Z,14Z)-eicosatetraenoate + O2 = oxidized [NADPH--hemoprotein reductase] + 20-oxo-(5Z,8Z,11Z,14Z)-eicosatetraenoate + 2 H2O
Not balanced or not checked.
Compounds:
- reduced [NADPH--hemoprotein reductase] (MNXM1090405; rheaG:11964)
- 20-hydroxy-(5Z,8Z,11Z,14Z)-eicosatetraenoate (MNXM732711; chebi:76624), C20H31O3, charge -1, SMILES O=C([O-])CCC/C=C\C/C=C\C/C=C\C/C=C\CCCCCO
- O2 (MNXM735438; chebi:15379), O2, charge 0, SMILES O=O
- oxidized [NADPH--hemoprotein reductase] (MNXM1090406; rheaG:11965)
- 20-oxo-(5Z,8Z,11Z,14Z)-eicosatetraenoate (MNXM145653; chebi:76645), C20H29O3, charge -1, SMILES O=CCCCC/C=C\C/C=C\C/C=C\C/C=C\CCCC(=O)[O-]
- H2O (WATER; mnx:WATER), H2O, charge 0, SMILES [H]O[H]

The same reaction in each source database:
- Rhea 39767: 20-hydroxy-(5Z,8Z,11Z,14Z)-eicosatetraenoate + reduced [NADPH--hemoprotein reductase] + O2 = 20-oxo-(5Z,8Z,11Z,14Z)-eicosatetraenoate + oxidized [NADPH--hemoprotein reductase] + 2 H2O + H(+)
